enabled by RHBDF1 Hsap
Organism: Homo sapiens
Type: Gene Ontology causal activity model
Gene products: ADAM17, RHBDF1

Activities:
1. protein binding, enabled by RHBDF1 [PMID 29897333]

2. protein binding, enabled by ADAM17 [PMID 29897333]